Relations of Homo sapiens SERPINI2 in Comparative Toxicogenomics Database, through Pathway Commons

SERPINI2 is affected by 4,4'-sulfonyldiphenol [PMID 31601247]; MeIQx [PMID 20816883]; S-(1,2-dichlorovinyl)-L-cysteine [PMID 35811015]; aflatoxin B1 [PMID 27153756]; bisphenol A [PMID 31601247]; lipopolysaccharide [PMID 35811015]; sodium arsenite [PMID 28589171]; vanadyl sulfate [PMID 16330358].